(S)-allantoin degradation in Escherichia coli (strain SE11)

Class: Nitrogen metabolism

Member: Ureidoglycolate lyase, gene allA (ECSE_0531), UniProt B6I0F6, EC 4.3.2.3
  (S)-ureidoglycolate = urea + glyoxylate [RHEA:11304]
  Cofactors: Ni(2+)
  Evidence for the pathway: by sequence model

Sub-pathway: allantoate from (S)-allantoin
Step 1 of 1: Allantoinase, gene allB (ECSE_0537), UniProt B6I0G2, EC 3.5.2.5
  (S)-allantoin + H2O = allantoate + H(+) [RHEA:17029]
  Cofactors: Zn(2+)
  Function: Catalyzes the conversion of allantoin (5-ureidohydantoin) to allantoic acid by hydrolytic cleavage of the five-member hydantoin ring.
  Evidence for the pathway: by sequence model
